Regulated operon: ysbB
Species: Bacillus subtilis 168
Database: DBTBS 4.1

Genes
Genes Synonyms Direction Genome position Function COG ID
ysbB
- 2954492..2955187 COG1346M

Operon evidence: Genome analysis
Reference: Wipat A, et al. (1996)

Promoters

No Data

Terminator

Terminator sequence Absolute position Position from stop codon Free energy [kcal/mol] Downstream of
GATAAGCCAAGGCTGAATGCCTTGGCTTTTTTTATTTTATG
     >>>>>>>>     <<<<<<<<
2954471..2954491
1..21
-16.9
ysbB
